Organism: Homo sapiens
Source: PhosphoSitePlus regulatory sites

Modified sites with a known effect (1):
- Y55 phosphorylation: PDIKDDIyDPTYKDK | function: protein stabilization | process: cell cycle regulation; cell growth, induced; apoptosis, induced | PMID 28724430

Protein: SCD (stearoyl-CoA desaturase)
Protein type: EC 1.14.19.1; Endoplasmic reticulum; Lipid Metabolism - unsaturated fatty acid biosynthesis; Membrane protein, integral; Membrane protein, multi-pass; Oxidoreductase
UniProt: O00767
